Relations of Homo sapiens CYP4F8 in Comparative Toxicogenomics Database, through Pathway Commons

CYP4F8 is affected by 17beta-hydroxy-5alpha-androstan-3-one [PMID 29581250]; 2,3,7,8-tetrachlorodibenzodioxine [PMID 21998131]; 4-terpineol [PMID 31393563]; aflatoxin B1 [PMID 21641981]; all-trans-retinoic acid [PMID 33167477]; alpha-terpineol [PMID 31393563]; benzo[a]pyrene [PMID 27901495]; flutamide [PMID 31393563]; gamma-terpinene [PMID 31393563]; isotretinoin [PMID 20436886]; limonene [PMID 31393563]; linalool [PMID 31393563]; linalyl acetate [PMID 31393563]; nickel atom [PMID 24768652]; silicon dioxide [PMID 25895662]; tea tree oil [PMID 31393563]; testosterone [PMID 31393563].